Phosphorylation on either a Ser, Thr or Tyr residue

Organism: Bacillus subtilis 168
Source: SubtiWiki functional category

Parent categories: Groups of genes > Phosphoproteins

Genes and their functions:
- ahpC (BSU_40090): resistance against peroxide stres
- alsD (BSU_36000): overflow metabolism
- aspS (BSU_27550): translation
- atpA (BSU_36830): ATP synthesis
- atpD (BSU_36810): ATP synthesis
- brxC (BSU_29760): removal of bacillithiol from oxidized cytosolic proteins
- coaE (BSU_29060): synthesis of coenzyme A
- dnaK (BSU_25470): protein quality control
- dppA (BSU_12920): degradation of cell wall peptides
- gapA (BSU_33940): catabolic enzyme in glycolysis
- glgP (BSU_30940): glycogen biosynthesis
- glnA (BSU_17460): glutamine biosynthesis, control of tnrA and glnR activity
- glyA (BSU_36900): biosynthesis of glycine
- groEL (BSU_06030): protein folding and re-folding
- gtaB (BSU_35670): biosynthesis of teichoic acid
- guaB (BSU_00090): biosynthesis of GMP
- icd (BSU_29130): TCA cycle
- metE (BSU_13180): biosynthesis of methionine
- pdhD (BSU_14610): links glycolysis and TCA cycle, enzyme in TCA cycle
- pdxS (BSU_00110): pyridoxal-5-phosphate biosynthesis
- pgcA (BSU_09310): interconversion of glucose 6-phosphate and alpha-glucose 1-phosphate
- pstS (BSU_24990): high-affinity phosphate uptake
- pta (BSU_37660): overflow metabolism
- rocA (BSU_37780): arginine, ornithine and citrulline utilization
- sdhA (BSU_28440): TCA cycle
- sucD (BSU_16100): TCA cycle
- sufC (BSU_32710): synthesis of Fe-S clusters
- thiG (BSU_11690): biosynthesis of thiamine
- tig (BSU_28230): protein folding
- tkt (BSU_17890): pentose phosphate pathway
- tufA (BSU_01130): translation
- wapI (BSU_39220): intercellular competition
- yerB (BSU_06570): unknown
- yfiY (BSU_08440): acquisition of iron
- yfjR (BSU_07990): unknown
- yfnI (BSU_07260): biosynthesis of lipoteichoic acid
- yhfK (BSU_10260): detoxification of α,β-unsaturated aldehydes
- yoxD (BSU_18500): unknown
- ysnF (BSU_28340): survival of ethanol stress
- zur (BSU_25100): regulation of zinc homeostasis(zagA, znuA-znuC-znuB)
